Curated chemical-gene interactions, Comparative Toxicogenomics Database (part 3 of 3)
Organism: Homo sapiens

- [the compound co-treated with Tetrachlorodibenzodioxin] results in decreased expression of UTP20 mRNA (PMID 14761676)
- [the compound co-treated with Tetrachlorodibenzodioxin] results in decreased expression of ZNF3 mRNA (PMID 14761676)

Effects on cell and tissue processes:
- the compound inhibits the reaction [Acetaminophen results in increased alkaline phosphatase activity], in Liver, Cell Line (PMID 35662663)
- THRA protein affects the reaction [the compound inhibits the reaction [Silicon Dioxide results in increased apoptotic process]], in THP-1 Cells, Macrophages (PMID 32223187)
- [the compound co-treated with HX 600] results in increased apoptotic process, in HL-60 Cells (PMID 11201846)
- the compound inhibits the reaction [Silicon Dioxide results in increased apoptotic process], in THP-1 Cells, Macrophages (PMID 32223187)
- the compound promotes the reaction [tamibarotene results in increased apoptotic process], in HL-60 Cells (PMID 11201846)
- Ammonium Chloride inhibits the reaction [[THRA protein co-treated with the compound] results in increased autophagosome assembly], in Hep G2 Cells (PMID 24262987)
- ANGPTL8 protein affects the reaction [[THRA protein co-treated with the compound] results in increased autophagosome assembly], in Hep G2 Cells (PMID 24262987)
- Chloroquine inhibits the reaction [[THRA protein co-treated with the compound] results in increased autophagosome assembly], in Hep G2 Cells (PMID 24262987)
- [THRA protein co-treated with the compound] results in increased autophagosome assembly, in Hep G2 Cells (PMID 24262987)
- Ammonium Chloride inhibits the reaction [[THRA protein co-treated with the compound] results in increased autophagy], in Hep G2 Cells (PMID 24262987)
- Chloroquine inhibits the reaction [[THRA protein co-treated with the compound] results in increased autophagy], in Hep G2 Cells (PMID 24262987)
- [THRA protein co-treated with the compound] results in increased autophagy, in Hep G2 Cells (PMID 24262987)
- the compound promotes the reaction [tamibarotene results in decreased cell cycle], in HL-60 Cells (PMID 11201846)
- the compound affects cell differentiation, in Erythroblasts, Cells, Cultured (PMID 9088934)
- [Tretinoin co-treated with the compound] results in decreased cell population proliferation, in Erythroblasts, Cells, Cultured (PMID 9088934)
- THRA protein affects the reaction [the compound inhibits the reaction [Silicon Dioxide results in decreased cellular metabolic process]], in THP-1 Cells, Macrophages (PMID 32223187)
- the compound inhibits the reaction [Acetaminophen results in decreased cellular metabolic process], in Liver, Cell Line (PMID 35662663)
- the compound inhibits the reaction [Silicon Dioxide results in decreased cellular metabolic process], in THP-1 Cells, Macrophages (PMID 32223187)
- [Rosiglitazone co-treated with 1-Methyl-3-isobutylxanthine co-treated with Dexamethasone co-treated with Hydrocortisone co-treated with the compound co-treated with TF protein co-treated with INS protein] results in increased fat cell differentiation, in Adipose Tissue (PMID 26504594)
- [Rosiglitazone co-treated with TF protein co-treated with INS protein co-treated with Dexamethasone co-treated with 1-Methyl-3-isobutylxanthine co-treated with Hydrocortisone co-treated with the compound] results in increased fat cell differentiation, in Mesenchymal Stem Cells (PMID 33476690)
- Ammonium Chloride inhibits the reaction [[THRA protein co-treated with the compound] results in increased fatty acid oxidation], in Hep G2 Cells (PMID 24262987)
- ANGPTL8 protein affects the reaction [[THRA protein co-treated with the compound] results in increased fatty acid oxidation], in Hep G2 Cells (PMID 24262987)
- Chloroquine inhibits the reaction [[THRA protein co-treated with the compound] results in increased fatty acid oxidation], in Hep G2 Cells (PMID 24262987)
- [THRA protein co-treated with the compound] results in increased fatty acid oxidation, in Hep G2 Cells (PMID 24262987)
- the compound inhibits the reaction [[Acetaminophen affects glutathione metabolic process] which results in decreased abundance of Glutathione], in Liver, Cell Line (PMID 35662663)
- [Rosiglitazone co-treated with TF protein co-treated with INS protein co-treated with Dexamethasone co-treated with 1-Methyl-3-isobutylxanthine co-treated with Hydrocortisone co-treated with the compound] affects glycerol metabolic process, in Mesenchymal Stem Cells (PMID 33476690)
- [[Rosiglitazone co-treated with TF protein co-treated with INS protein co-treated with Dexamethasone co-treated with 1-Methyl-3-isobutylxanthine co-treated with Hydrocortisone co-treated with the compound] affects glycerol metabolic process] which results in decreased abundance of Glycerol, in Mesenchymal Stem Cells (PMID 33476690)
- Rosmarinic Acid inhibits the reaction [[[Rosiglitazone co-treated with TF protein co-treated with INS protein co-treated with Dexamethasone co-treated with 1-Methyl-3-isobutylxanthine co-treated with Hydrocortisone co-treated with the compound] affects glycerol metabolic process] which results in decreased abundance of Glycerol], in Mesenchymal Stem Cells (PMID 33476690)
- THRA protein affects the reaction [the compound inhibits the reaction [Silicon Dioxide results in increased lactate dehydrogenase activity]], in THP-1 Cells, Macrophages (PMID 32223187)
- the compound inhibits the reaction [Silicon Dioxide results in increased lactate dehydrogenase activity], in THP-1 Cells, Macrophages (PMID 32223187)
- the compound inhibits the reaction [Acetaminophen results in increased L-aspartate:2-oxoglutarate aminotransferase activity], in Liver, Cell Line (PMID 35662663)
- Ammonium Chloride promotes the reaction [Oleic Acid promotes the reaction [[THRA protein co-treated with the compound] results in increased lipid droplet formation]], in Hep G2 Cells (PMID 24262987)
- Ammonium Chloride promotes the reaction [[THRA protein co-treated with the compound] results in increased lipid droplet formation], in Hep G2 Cells (PMID 24262987)
- ANGPTL8 protein affects the reaction [[THRA protein co-treated with the compound] results in increased lipid droplet formation], in Hep G2 Cells (PMID 24262987)
- Chloroquine promotes the reaction [Oleic Acid promotes the reaction [[THRA protein co-treated with the compound] results in increased lipid droplet formation]], in Hep G2 Cells (PMID 24262987)
- Chloroquine promotes the reaction [[THRA protein co-treated with the compound] results in increased lipid droplet formation], in Hep G2 Cells (PMID 24262987)
- Oleic Acid promotes the reaction [[THRA protein co-treated with the compound] results in increased lipid droplet formation], in Hep G2 Cells (PMID 24262987)
- Palmitic Acid promotes the reaction [[THRA protein co-treated with the compound] results in increased lipid droplet formation], in Hep G2 Cells (PMID 24262987)
- [Rosiglitazone co-treated with TF protein co-treated with INS protein co-treated with Dexamethasone co-treated with 1-Methyl-3-isobutylxanthine co-treated with Hydrocortisone co-treated with the compound] results in increased lipid droplet formation, in Mesenchymal Stem Cells (PMID 33476690)
- Rosmarinic Acid inhibits the reaction [[Rosiglitazone co-treated with TF protein co-treated with INS protein co-treated with Dexamethasone co-treated with 1-Methyl-3-isobutylxanthine co-treated with Hydrocortisone co-treated with the compound] results in increased lipid droplet formation], in Mesenchymal Stem Cells (PMID 33476690)
- [THRA protein co-treated with the compound] results in increased lipid droplet formation, in Hep G2 Cells (PMID 24262987)
- 4-phenylbutyric acid inhibits the reaction [[mono-(2-ethylhexyl)phthalate results in increased negative regulation of thyroid hormone generation] which results in decreased secretion of the compound], in Thyroid Epithelial Cells, Cell Line, Transformed (PMID 36005737)
- [[Diethylhexyl Phthalate results in increased abundance of 2-ethyl-5-carboxypentyl phthalate] which affects negative regulation of thyroid hormone generation] which results in decreased secretion of and results in decreased abundance of the compound, in Serum (PMID 38042133)
- [[Diethylhexyl Phthalate results in increased abundance of 2-ethyl-5-carboxypentyl phthalate] which results in increased negative regulation of thyroid hormone generation] which results in decreased abundance of the compound, in Serum (PMID 29734584)
- [[Diethylhexyl Phthalate results in increased abundance of mono-(2-ethylhexyl)phthalate] which affects negative regulation of thyroid hormone generation] which results in decreased secretion of and results in decreased abundance of the compound, in Serum (PMID 38042133)
- ESR1 affects the reaction [[mono-(2-ethylhexyl)phthalate results in increased negative regulation of thyroid hormone generation] which results in decreased secretion of and results in decreased abundance of the compound], in Thyroid Epithelial Cells, Cell Line (PMID 38042133)
- [Halogenated Diphenyl Ethers results in increased negative regulation of thyroid hormone generation] which results in decreased abundance of the compound, in Fetal Blood (PMID 31326823)
- [mono-(2-ethylhexyl)phthalate results in increased negative regulation of thyroid hormone generation] which results in decreased secretion of the compound, in Thyroid Epithelial Cells, Cell Line, Transformed (PMID 36005737)
- [mono(carboxy-isooctyl)phthalate affects negative regulation of thyroid hormone generation] which results in decreased abundance of the compound, in Serum (PMID 25596636)
- [perfluorodecanoic acid results in increased negative regulation of thyroid hormone generation] which results in decreased secretion of and results in decreased abundance of the compound, in Fetal Blood (PMID 31518930)
- [perfluoroundecanoic acid results in increased negative regulation of thyroid hormone generation] which results in decreased secretion of and results in decreased abundance of the compound, in Fetal Blood (PMID 31518930)
- daidzein promotes the reaction [the compound results in increased positive regulation of DNA-binding transcription factor activity], in Cell Line (PMID 29688519)
- Genistein promotes the reaction [the compound results in increased positive regulation of DNA-binding transcription factor activity], in Cell Line (PMID 29688519)
- the compound results in increased positive regulation of DNA-binding transcription factor activity, in Cell Line (PMID 29688519)
- the compound results in increased positive regulation of protein import into nucleus, in MCF-7 Cells (PMID 31566444)
- [the compound results in increased positive regulation of protein import into nucleus] which affects the localization of THRB protein, in MCF-7 Cells (PMID 31566444)
- [decabromodiphenyl ethane results in increased positive regulation of thyroid hormone generation] which results in increased abundance of the compound, in Serum (PMID 31627134)
- [perfluorodecanoic acid results in increased positive regulation of thyroid hormone generation] which results in increased secretion of and results in increased abundance of the compound, in Fetal Blood (PMID 31518930)
- [perfluorohexanesulfonic acid results in increased positive regulation of thyroid hormone generation] which results in increased secretion of and results in increased abundance of the compound, in Blood (PMID 31518930)
- [perfluoro-n-nonanoic acid results in increased positive regulation of thyroid hormone generation] which results in increased secretion of and results in increased abundance of the compound, in Blood (PMID 31518930)
- [[Pesticides results in increased abundance of alachlor] which results in increased positive regulation of thyroid hormone generation] which results in increased abundance of the compound, in Serum (PMID 31362416)
- [[Pesticides results in increased abundance of Atrazine] which results in increased positive regulation of thyroid hormone generation] which results in increased abundance of the compound, in Serum (PMID 31362416)
- [[Pesticides results in increased abundance of butachlor] which results in increased positive regulation of thyroid hormone generation] which results in increased abundance of the compound, in Serum (PMID 31362416)
- [[Pesticides results in increased abundance of Paraquat] which results in increased positive regulation of thyroid hormone generation] which results in increased abundance of the compound, in Serum (PMID 31362416)
- [[Pesticides results in increased abundance of Propanil] which results in increased positive regulation of thyroid hormone generation] which results in increased abundance of the compound, in Serum (PMID 31362416)
- [triclocarban results in increased positive regulation of thyroid hormone generation] which results in increased secretion of the compound, in Serum (PMID 30940137)
- 4,4'-bisphenol F promotes the reaction [the compound results in increased positive regulation of thyroid hormone mediated signaling pathway], in Pituitary Gland, Cell Line, Tumor (PMID 29146198)
- bisphenol A promotes the reaction [the compound results in increased positive regulation of thyroid hormone mediated signaling pathway], in Pituitary Gland, Cell Line, Tumor (PMID 29146198)
- bisphenol S inhibits the reaction [the compound results in increased positive regulation of thyroid hormone mediated signaling pathway], in Pituitary Gland, Cell Line, Tumor (PMID 29146198)
- the compound results in increased positive regulation of thyroid hormone mediated signaling pathway, in Pituitary Gland, Cell Line, Tumor (PMID 29146198)
- Ammonium Chloride promotes the reaction [[THRA protein co-treated with the compound] results in increased protein lipidation], in Hep G2 Cells (PMID 24262987)
- ANGPTL8 protein affects the reaction [Chloroquine promotes the reaction [[THRA protein co-treated with the compound] results in increased protein lipidation]], in Hep G2 Cells (PMID 24262987)
- ANGPTL8 protein affects the reaction [[THRA protein co-treated with the compound] results in increased protein lipidation], in Hep G2 Cells (PMID 24262987)
- Chloroquine promotes the reaction [[THRA protein co-treated with the compound] results in increased protein lipidation], in Hep G2 Cells (PMID 24262987)
- [THRA protein co-treated with the compound] results in increased protein lipidation, in Hep G2 Cells (PMID 24262987)
- THRA protein affects the reaction [the compound inhibits the reaction [[Silicon Dioxide affects reactive oxygen species biosynthetic process] which results in increased abundance of Reactive Oxygen Species]], in THP-1 Cells, Macrophages (PMID 32223187)
- the compound inhibits the reaction [[Silicon Dioxide affects reactive oxygen species biosynthetic process] which results in increased abundance of Reactive Oxygen Species], in THP-1 Cells, Macrophages (PMID 32223187)
- the compound inhibits the reaction [[Acetaminophen affects reactive oxygen species metabolic process] which results in increased abundance of Reactive Oxygen Species], in Liver, Cell Line (PMID 35662663)
- THRA protein affects the reaction [the compound inhibits the reaction [Silicon Dioxide affects regulation of mitochondrial membrane potential]], in THP-1 Cells, Macrophages (PMID 32223187)
- the compound inhibits the reaction [Silicon Dioxide affects regulation of mitochondrial membrane potential], in THP-1 Cells, Macrophages (PMID 32223187)
- [2-ethyl-5-carboxypentyl phthalate affects regulation of thyroid hormone generation] which affects the abundance of the compound, in Serum (PMID 32464474)
- [bisphenol A affects regulation of thyroid hormone generation] which affects the abundance of the compound, in Serum (PMID 32464474)
- [[Environmental Pollutants results in increased abundance of Dichlorodiphenyl Dichloroethylene] which affects regulation of thyroid hormone generation] which affects the abundance of the compound, in Fetal Blood (PMID 25965908)
- [methylparaben affects regulation of thyroid hormone generation] which affects the abundance of the compound, in Serum (PMID 32464474)
- [mono(2-ethyl-5-hydroxyhexyl) phthalate affects regulation of thyroid hormone generation] which affects the abundance of the compound, in Serum (PMID 32464474)
- [mono(2-ethyl-5-oxohexyl)phthalate affects regulation of thyroid hormone generation] which affects the abundance of the compound, in Serum (PMID 32464474)
- [mono-benzyl phthalate affects regulation of thyroid hormone generation] which affects the abundance of the compound, in Serum (PMID 32464474)
- [monobutyl phthalate affects regulation of thyroid hormone generation] which affects the abundance of the compound, in Serum (PMID 32464474)
- [mono(carboxy-isooctyl)phthalate affects regulation of thyroid hormone generation] which affects the abundance of the compound, in Serum (PMID 32464474)
- THRA protein affects the reaction [the compound inhibits the reaction [Silicon Dioxide results in decreased superoxide dismutase activity]], in THP-1 Cells, Macrophages (PMID 32223187)
- the compound inhibits the reaction [Acetaminophen results in increased superoxide dismutase activity], in Liver, Cell Line (PMID 35662663)
- the compound inhibits the reaction [Silicon Dioxide results in decreased superoxide dismutase activity], in THP-1 Cells, Macrophages (PMID 32223187)
- [hexabrominated diphenyl ether 153 results in decreased thyroid hormone generation] which results in decreased abundance of the compound, in Serum (PMID 27114094)
- [Hexachlorobenzene results in decreased thyroid hormone generation] which results in decreased abundance of the compound, in Serum (PMID 27219111)
- [nonachlor results in decreased thyroid hormone generation] which results in decreased abundance of the compound, in Serum (PMID 27219111)
- [perfluoroundecanoic acid results in decreased thyroid hormone generation] which results in decreased abundance of the compound, in Serum (PMID 27219111)
- [[Phthalic Acids results in increased abundance of mono(2-ethyl-5-hydroxyhexyl) phthalate] which results in increased thyroid hormone generation] which results in increased secretion of the compound, in Serum (PMID 31093596)
- [[Phthalic Acids results in increased abundance of mono(2-ethyl-5-oxohexyl)phthalate] which results in increased thyroid hormone generation] which results in increased secretion of the compound, in Serum (PMID 31093596)
- [[Phthalic Acids results in increased abundance of mono-benzyl phthalate] which results in increased thyroid hormone generation] which results in increased secretion of the compound, in Serum (PMID 31093596)
- [[Phthalic Acids results in increased abundance of monobutyl phthalate] which results in increased thyroid hormone generation] which results in increased secretion of the compound, in Serum (PMID 31093596)
- [[Phthalic Acids results in increased abundance of mono(carboxy-isooctyl)phthalate] which results in increased thyroid hormone generation] which results in increased secretion of the compound, in Serum (PMID 31093596)
- [[Phthalic Acids results in increased abundance of mono-isobutyl phthalate] which results in increased thyroid hormone generation] which results in increased secretion of the compound, in Serum (PMID 31093596)
- [Polybrominated Biphenyls results in decreased thyroid hormone generation] which results in decreased abundance of the compound, in Serum (PMID 27114094)
- [Halogenated Diphenyl Ethers affects thyroid hormone metabolic process] which affects the abundance of the compound, in Serum (PMID 19079713)
- Iodine deficiency affects the reaction [[perfluorohexanesulfonic acid results in increased thyroid hormone metabolic process] which results in increased secretion of the compound], in Serum (PMID 26517287)
- Iodine deficiency affects the reaction [[perfluoro-n-nonanoic acid results in increased thyroid hormone metabolic process] which results in increased secretion of the compound], in Serum (PMID 26517287)
- Iodine deficiency affects the reaction [[perfluorooctane sulfonic acid results in increased thyroid hormone metabolic process] which results in increased secretion of the compound], in Serum (PMID 26517287)
- Iodine deficiency affects the reaction [[perfluorooctanoic acid results in increased thyroid hormone metabolic process] which results in increased secretion of the compound], in Serum (PMID 26517287)
- ANGPTL8 protein affects the reaction [[THRA protein co-treated with the compound] results in increased triglyceride biosynthetic process], in Hep G2 Cells (PMID 24262987)
- [THRA protein co-treated with the compound] results in increased triglyceride biosynthetic process, in Hep G2 Cells (PMID 24262987)
- the compound results in decreased xenobiotic transmembrane transport, in Chorion, Cell Line, Tumor (PMID 27818298)
- [the compound results in decreased xenobiotic transmembrane transport] which results in decreased import of Gabapentin, in Chorion, Cell Line, Tumor (PMID 27818298)

Compound: Triiodothyronine (MeSH D014284)
